CP (Homo sapiens): relations recorded in HumanCyc
The pairs below are inferred automatically from reactions and complexes. Any citations are for those, not for the pair itself.

CP catalyses a step that follows the step catalysed by HMOX1 [PMID 9380736, 10467099, 11431687, 12091366, 12177070, 12730114 and 7 more]; HMOX2 [PMID 9380736, 11431687, 12091366, 12177070, 12730114, 15692071 and 6 more].
CP controls consumption of iron(2+) [PMID 2154449, 7708681, 7820540, 8641692, 8789443, 9162052 and 9 more].
CP controls production of iron(3+) [PMID 2154449, 9162052, 9722559, 12177070, 16274220, 16405854].